CGS 26303
Rattus norvegicus, Comparative Toxicogenomics Database, MeSH C089987

CGS 26303 analog results in decreased activity of protein:
- Mme (PMID 10669576)

CGS 26303 results in decreased activity of protein:
- Mme (PMID 10669576)
